Ap7-Cer
KEGG glycan G05170
Also called: (Gal)1 (GalNAc)1 (Glc)1 (GlcNAc)3 (Man)1 (Cer)1

[Properties]
* Mass: 1299.2 (Cer)
* Composition: (Gal)1 (GalNAc)1 (Glc)1 (GlcNAc)3 (Man)1 (Cer)1

[Cross-references]
* CCSD
* GlyTouCan: G42499YH
* JCGGDB: JCGG-STR031323
